# recombination-promoting nuclease RpnD
KEGG ortholog K24089
Symbol: rpnD
EC: 3.1.21.-
